Pcdha5
Organism: Mus musculus

Ligands in cell-cell communication lists:
- Pcdha5: listed by CellChatDB v2; PCDH signalling; cell-cell contact; PMID 35253643, 32694982
- Pcdhgb1: listed by NicheNet v1; predicted